Putative Ion Channel-Receptor (PICR)
Organism: Homo sapiens
Source: TCDB, family

Members (2):
- PHTF1, PHTF2